D-Guluronic acid
KEGG compound C21047
Also called: D-Gulopyranuronic acid

Properties
* Formula: C6H10O7
* Exact mass: 194.0427
* Mol weight: 194.14

Cross-references
* PubChem: 254816272
* ChEBI: 182516
